MCM2
Organism: Homo sapiens

Complexes listed under this subunit:
1. CDC7, MCM2, DBF4 [PDB; PDB:6ya7]
2. MCM: MCM3, MCM4, MCM5, MCM7, MCM2, MCM6, MCM10 [SPIKE]
3. MCM3, MCM4, MCM5, MCM7, MCM2, MCM6, ORC6 [PDB; PDB:8s0b]
4. MCM2-MCM6-MCM7 complex: MCM7, MCM2, MCM6 [CORUM, Compleat; PMID 15448696]
5. CDC45, MCM3, MCM4, MCM5, MCM2, MCM6, GINS1, GINS4, GINS3, GINS2 [KEGG-MEDICUS]
6. emerin C24: MCM4, MCM2, EMD, HNRNPU, C1QBP, MCM6, SAP130 [Compleat; PMID 17620012]
7. GFP-TONSL: MCM4, MCM2, MCM6, MMS22L, TONSL, ASF1B, ASF1A [Compleat; PMID 21055984]
8. Mcm2-7 complex: MCM3, MCM4, MCM5, MCM7, MCM2, MCM6, MCM9 [Compleat; PMID 12480933]
9. ORC5, ORC4, MCM3, MCM4, MCM5, MCM7, MCM2, ORC1, ORC2, MCM6, ORC3, ORC6 [PDB; PDB:8s0d]
10. ORC5, ORC4, MCM3, MCM4, MCM5, MCM7, MCM2, ORC1, ORC2, MCM6, CDT1, ORC3 [PDB; PDB:8s0f]
11. ORC5, ORC4, MCM3, MCM4, MCM7, MCM2, ORC1, ORC2, MCM6, CDC6, CDT1, ORC3 [PDB; PDB:8rwv]
12. MMS22L-TONSL: MCM4, MCM7, MCM2, SSRP1, MMS22L, TONSL, SUPT16H [Compleat; PMID 21055983]
13. CDC45, MCM3, MCM4, MCM5, MCM7, MCM2, MCM6, GINS1, GINS4, GINS3, PIF1, GINS2 [KEGG-MEDICUS]
14. CDC45, MCM3, MCM4, MCM5, MCM7, MCM2, MCM6, GINS1, GINS4, GINS3, TRAIP, GINS2 [KEGG-MEDICUS]
15. MCM2-MCM4-MCM6-MCM7 complex: MCM4, MCM7, MCM2, MCM6 [CORUM, Compleat; PMID 8798650, 9305914]
16. ORC5, ORC4, MCM3, MCM4, MCM5, MCM7, MCM2, ORC1, ORC2, MCM6, CDC6, CDT1, ORC3 [PDB; PDB:8s0e]
17. CDC45, WDHD1 x3, MCM3, MCM4, MCM5, MCM7, MCM2, MCM6, GINS1, GINS4, GINS3, GINS2 [PDB; PDB:6xty]
18. MCM complex: MCM3, MCM4, MCM5, MCM7, MCM2, MCM6, MMS22L, TONSL, MCMBP [Compleat; PMID 15538388, 17296731]
19. MMS22L-NFKBIL2: MCM3, MCM4, MCM5, MCM7, MCM2, SSRP1, MCM6, MMS22L, TONSL, SUPT16H [Compleat; PMID 21055985]
20. CDC45, MCM3, MCM4, MCM5, MCM7, MCM2, MCM6, GINS1, GINS4, GINS3, GINS2 [KEGG-MEDICUS, PDB; PDB:6xtx, PDB:9e2z]
21. CDC7, ORC5, ORC4, MCM3, MCM4, MCM5, MCM7, MCM2, ORC1, ORC2, MCM6, CDC6, CDT1, ORC3, DBF4, ORC6 [KEGG-MEDICUS]
22. CDC45, MCM3, MCM4, MCM5, MCM7, MCM2, POLE2, POLE, MCM6, GINS1, MCM10, GINS4, GINS3, POLE4, POLE3, GINS2 [KEGG-MEDICUS]
23. CDC45, WDHD1 x3, MCM3, MCM4, MCM5, MCM7, MCM2, POLE2, POLE, MCM6, GINS1, GINS4, GINS3, TIPIN, CLSPN, TIMELESS, GINS2 [PDB; PDB:7pfo]
24. nuclear origin of replication recognition complex: ORC5, ORC4, MCM2, ORC1, ORC2, REPIN1, ORC3, LRWD1, ORC6 [Compleat; PMID 9765232, 10606657]
25. CDC45, WDHD1 x3, POLA1, MCM3, MCM4, MCM5, MCM7, PRIM1, PRIM2, MCM2, POLA2, MCM6, GINS1, GINS4, GINS3, TIPIN, CLSPN, TIMELESS, GINS2 [PDB; PDB:8b9d]
26. CDC45, WDHD1, POLA1, MCM3, MCM4, MCM5, MCM7, PRIM1, PRIM2, MCM2, POLE2, POLE, POLA2, MCM6, GINS1, MCM10, GINS4, GINS3, POLE4, POLE3, GINS2 [KEGG-MEDICUS]
27. MCM: MCM3 x2, MCM4 x2, MCM5 x2, MCM7 x2, MCM2 x2, MCM6 x2 [CORUM, Compleat, ComplexPortal, KEGG-MEDICUS, PDB, SIGNOR, SPIKE; PMID 8798650, 14755292, 15928711, 15108800; PDB:8s0a, PDB:8w0f, PDB:7w68, PDB:8w0g, PDB:8s09, PDB:8w0i, PDB:7w1y, PDB:9caq]